MNXR203608: reaction in the MetaNetX namespace

Reaction: reduced [NADPH--hemoprotein reductase] + 3,5-dimethylorsellinate + O2 = oxidized [NADPH--hemoprotein reductase] + 4,6-dihydroxy-2-(hydroxymethyl)-3,5-dimethylbenzoate + H2O
Not balanced or not checked.

The same reaction in each source database:
- Rhea 82607: 3,5-dimethylorsellinate + reduced [NADPH--hemoprotein reductase] + O2 = 4,6-dihydroxy-2-(hydroxymethyl)-3,5-dimethylbenzoate + oxidized [NADPH--hemoprotein reductase] + H2O + H(+)
